L-histidine biosynthesis in Delftia acidovorans (strain DSM 14801 / SPH-1)

Class: Amino-acid biosynthesis

Sub-pathway: L-histidine from 5-phospho-alpha-D-ribose 1-diphosphate
Step 1 of 9: ATP phosphoribosyltransferase regulatory subunit, gene hisZ (Daci_5010), UniProt A9BMU4
  Location: Cytoplasm
  Function: Required for the first step of histidine biosynthesis. May allow the feedback regulation of ATP phosphoribosyltransferase activity by histidine.
  Evidence for the pathway: by sequence model
Step 3 of 9: Phosphoribosyl-AMP cyclohydrolase, gene hisI (Daci_5549), UniProt A9BXA2, EC 3.5.4.19
  1-(5-phospho-beta-D-ribosyl)-5'-AMP + H2O = 1-(5-phospho-beta-D-ribosyl)-5-[(5-phospho-beta-D-ribosylamino)methylideneamino]imidazole-4-carboxamide [RHEA:20049]
  Cofactors: Mg(2+), Zn(2+)
  Location: Cytoplasm
  Evidence for the pathway: by sequence model
Step 4 of 9: 1-(5-phosphoribosyl)-5-[(5-phosphoribosylamino)methylideneamino] imidazole-4-carboxamide isomerase, gene hisA (Daci_5518), UniProt A9BX71, EC 5.3.1.16
  1-(5-phospho-beta-D-ribosyl)-5-[(5-phospho-beta-D-ribosylamino)methylideneamino]imidazole-4-carboxamide = 5-[(5-phospho-1-deoxy-D-ribulos-1-ylimino)methylamino]-1-(5-phospho-beta-D-ribosyl)imidazole-4-carboxamide [RHEA:15469]
  Location: Cytoplasm
  Evidence for the pathway: by sequence model
Step 5 of 9: Imidazole glycerol phosphate synthase subunit HisF, gene hisF (Daci_5548), UniProt A9BXA1, EC 4.3.2.10
  5-[(5-phospho-1-deoxy-D-ribulos-1-ylimino)methylamino]-1-(5-phospho-beta-D-ribosyl)imidazole-4-carboxamide + L-glutamine = D-erythro-1-(imidazol-4-yl)glycerol 3-phosphate + 5-amino-1-(5-phospho-beta-D-ribosyl)imidazole-4-carboxamide + L-glutamate + H(+) [RHEA:24793]
  Location: Cytoplasm
  Function: IGPS catalyzes the conversion of PRFAR and glutamine to IGP, AICAR and glutamate. The HisF subunit catalyzes the cyclization activity that produces IGP and AICAR from PRFAR using the ammonia provided by the HisH subunit.
  Evidence for the pathway: by sequence model
